Target: POLL+PRKDC+XRCC5+XRCC6
Organism: Homo sapiens
Identifier: complex of P12956_P13010_P78527_Q9UGP5

Regulation collected from pathway and interaction resources:
- Signalling regulators without a cited paper, each activates POLL+PRKDC+XRCC5+XRCC6: DCLRE1C+PRKDC+XRCC5+XRCC6 [KEGG-MEDICUS]

Intercellular roles and location: intracellular